Curated chemical-gene interactions, Comparative Toxicogenomics Database
Organism: Rattus norvegicus

Interactions in context:
- 6-methyl-2-(phenylethynyl)pyridine inhibits the reaction [the compound promotes the reaction [3,5-dihydroxyphenylglycine results in increased phosphorylation of CREB1 protein]] (PMID 16600209)
- the compound promotes the reaction [3,5-dihydroxyphenylglycine results in increased phosphorylation of CREB1 protein] (PMID 16600209)
- 6-methyl-2-(phenylethynyl)pyridine inhibits the reaction [the compound promotes the reaction [3,5-dihydroxyphenylglycine results in increased phosphorylation of GRIN1 protein]] (PMID 16600209)
- the compound promotes the reaction [3,5-dihydroxyphenylglycine results in increased phosphorylation of GRIN1 protein] (PMID 16600209)
- 6-methyl-2-(phenylethynyl)pyridine inhibits the reaction [the compound promotes the reaction [3,5-dihydroxyphenylglycine results in increased phosphorylation of MAPK1 protein]] (PMID 16600209)
- 6-methyl-2-(phenylethynyl)pyridine inhibits the reaction [the compound promotes the reaction [3,5-dihydroxyphenylglycine results in increased phosphorylation of MAPK3 protein]] (PMID 16600209)

Compound: N-(4-chloro-2-((1,3-dioxo-1,3-dihydro-2H-isoindol-2-yl)methyl)phenyl)-2-hydroxybenzamide (MeSH C481448)
